Reactions with no subsystem in an organism that the file does not name (part 2 of 3)
Subsystem of Published model iMH551, a genome-scale metabolic model of an organism that the file does not name. It holds 676 reactions.

221. uridinekinase (R0744)
   GTP + Uridine ⇌ GDP + UMP  (no Compartment)

222. uridinekinase (R0750)
   ITP + Uridine ⇌ IDP + UMP  (no Compartment)

223. 6-phosphofructokinase (R0325)
   D-Tagatose_6-phosphate + ITP ⇌ D-Tagatose_1,6-bisphosphate + IDP  (no Compartment)

224. 6-phosphofructokinase (R0291)
   CTP + D-Tagatose_6-phosphate ⇌ CDP + D-Tagatose_1,6-bisphosphate  (no Compartment)

225. nucleosidediphosphatekinase (R0688)
   ATP + CDP ⇌ ADP + CTP  (no Compartment)

226. R0225
   1.756 ATP + 0.496 CTP + 0.496 GTP + 0.496 UTP → 1gRNA + 1.25 ADP + 1.25 Orthophosphate  (no Compartment)

227. hypothetical protein,similar to 4-diphosphocytidyl-2C-methyl-D-erythritol synthase (R0409)
   2-C-Methyl-D-erythritol_4-phosphate + CTP → 4-(Cytidine_5'-diphospho)-2-C-methyl-D-erythritol + Pyrophosphate  (no Compartment)

228. 4-diphosphocytidyl-2-C-methyl-D-erythritol kinase (R0414)
   4-(Cytidine_5'-diphospho)-2-C-methyl-D-erythritol + ATP → 2-Phospho-4-(cytidine_5'-diphospho)-2-C-methyl-D-erythritol + ADP  (no Compartment)

229. phosphatidate cytidylyl transferase (R0437)
   CTP + Phosphatidate ⇌ CDPdihexadecanoylglycerol + Pyrophosphate  (no Compartment)

230. cardiolipinsynthetase homolog or hypothetical protein,simialrtocardiolipinsynthetase (R0403)
   CDPdihexadecanoylglycerol + Phosphatidylglycerol ⇌ CMP + Cardiolipin  (no Compartment)

231. phosphatidyl glycerophosphate synthase (R0431)
   CDPdihexadecanoylglycerol + sn-Glycerol_3-phosphate ⇌ CMP + Phosphatidylglycerophosphate  (no Compartment)

232. phosphatidylglycerophosphatase (R0455)
   H2O + Phosphatidylglycerophosphate → Orthophosphate + Phosphatidylglycerol  (no Compartment)

233. phosphatidylglycerol?membrane-oligosaccharide glycerophosphotransferase (R0415)
   48 Phosphatidylglycerol + (Gro-P)-Glycolipid → 48 1,2-Dihexadecanoyl-sn-glycerol + unmodified_Lipoteichoic_acid  (no Compartment)

234. glycerolesterhydrolase (R0406)
   1,2-Dihexadecanoyl-sn-glycerol + H2O → Hexadecanoate + Hexadecanoylglycerol  (no Compartment)

235. R0429
   ATP + CoA + Hexadecanoate ⇌ AMP + Hexadecanoyl-CoA + Pyrophosphate  (no Compartment)

236. R0169
   6 CoA + 7 FAD + 6 H2O + Hexadecanoyl-CoA + 6 NAD → 6 Acetyl-CoA + Crotonoyl-CoA + 7 FADH2 + 6 H + 6 NADH  (no Compartment)

237. phosphotransacetylase (R0267)
   Acetyl-CoA + Orthophosphate ⇌ Acetyl_phosphate + CoA  (no Compartment)

238. putative acylphosphatase (R0262)
   Acetyl_phosphate + H2O → Acetate + Orthophosphate  (no Compartment)

239. acetyl-CoA carboxylase (R0272)
   ATP + Acetyl-CoA + CO2 + H2O → ADP + Malonyl-CoA + Orthophosphate  (no Compartment)

240. acetyl-CoAcarboxylase tranferase (R0418)
   Acetyl-CoA + Carboxybiotin-carboxyl-carrier_protein ⇌ Holo-[carboxylase] + Malonyl-CoA  (no Compartment)

241. acetyl-CoAcarboxylase (R0430)
   ATP + CO2 + H2O + Holo-[carboxylase] → ADP + Carboxybiotin-carboxyl-carrier_protein + Orthophosphate  (no Compartment)

242. malonylCoA-acylcarrierproteintransacylase (R0447)
   Malonyl-CoA + LSQBKTacp_RSQBKT ⇌ CoA + Malonyl-[acp]  (no Compartment)

243. R0416
   Acetyl-[acp] + 14 H + 7 Malonyl-[acp] + 7 NADH + 7 NADPH → 7 CO2 + 7 H2O + Hexadecanoyl-[acp] + 7 NAD + 7 NADP + 7 LSQBKTacp_RSQBKT  (no Compartment)

244. fatty-acid synthase or oleoyl-[acyl-carrier-protein] hydrolase (R0445)
   H2O + Hexadecanoyl-[acp] → Hexadecanoate + LSQBKTacp_RSQBKT  (no Compartment)

245. 3-oxoacyl-[acyl-carrier-protein] synthaseII/ III: Acetyl-CoA:[acyl-carrier-protein] S-acetyltransferase (R0417)
   Acetyl-CoA + LSQBKTacp_RSQBKT → Acetyl-[acp] + CoA  (no Compartment)

246. acylcarrierproteinphosphodiesterase (R0561)
   H2O + LSQBKTacp_RSQBKT → Apo-[acp] + Pantetheine_4'-phosphate  (no Compartment)

247. holo-ACPsynthase (R0622)
   Apo-[acp] + CoA → Adenosine_3',5'-bisphosphate + LSQBKTacp_RSQBKT  (no Compartment)

248. phosphopantetheineadenyltransferase homolog (R0615)
   ATP + Pantetheine_4'-phosphate ⇌ Dephospho-CoA + Pyrophosphate  (no Compartment)

249. putative dephospho-CoAkinase (R0607)
   ATP + Dephospho-CoA → ADP + CoA  (no Compartment)

250. acetyl-CoAC-acetyltransferase homologue (R0435)
   Acetoacetyl-CoA + CoA ⇌ 2 Acetyl-CoA  (no Compartment)

251. ribosomal-protein-alanine acetyltransferase (R0765)
   Acetyl-CoA + Ribosomal-protein_L-alanine ⇌ CoA + Ribosomal-protein_N-acetyl-L-alanine  (no Compartment)

252. antibiotic acetyltransferase (R0768)
   Acetyl-CoA + Chloramphenicol ⇌ Chloramphenicol_3-acetate + CoA  (no Compartment)

253. maltose O-acetyltransferase (R0769)
   Acetyl-CoA + Maltose ⇌ Acetyl-maltose + CoA  (no Compartment)

254. putative enoyl-CoAhydratase (R0436)
   Crotonoyl-CoA + H2O ⇌ (S)-3-Hydroxybutanoyl-CoA  (no Compartment)

255. putative 3-hydroxyacyl-Co Adehydrogenase (R0405)
   NAD + (S)-3-Hydroxybutanoyl-CoA ⇌ Acetoacetyl-CoA + H + NADH  (no Compartment)

256. R0170
   6 CoA + 7 FAD + 6 H2O + Hexadecanoyl-CoA + 6 NADP → 6 Acetyl-CoA + Crotonoyl-CoA + 7 FADH2 + 6 H + 6 NADPH  (no Compartment)

257. branched-chain alpha-ketoacid dehydrogenaseE2 (R0407)
   1-Hexadecanoyl-sn-glycero-3-phosphoethanolamine + Hexadecanoyl-CoA → CoA + Phosphatidylethanolamine  (no Compartment)

258. phospholipase C (R0451)
   H2O + Phosphatidylethanolamine → 1,2-Dihexadecanoyl-sn-glycerol + Ethanolamine_phosphate  (no Compartment)

259. hypothetical protein,similar to diacylglycerolkinase (R0425)
   1,2-Dihexadecanoyl-sn-glycerol + ATP → ADP + Phosphatidate  (no Compartment)

260. phospholipase c (R0450)
   H2O + Phosphatidylcholine ⇌ 1,2-Dihexadecanoyl-sn-glycerol + Choline_phosphate  (no Compartment)

261. hypothetical protein, similar to poly (glycerol-phosphate) alpha-glucosyltransferase (teichoic acid biosynthesis) (R0463)
   1,2-Dihexadecanoyl-sn-glycerol + UDPglucose → 3-D-Glucosyl-1,2-dihexadecanoylglycerol + UDP  (no Compartment)

262. hexoyltransferase (R0464)
   3-D-Glucosyl-1,2-dihexadecanoylglycerol + UDPglucose → Diglucosyl-dihexadecanoylglycerol + UDP  (no Compartment)

263. phosphatidylglycerol?membrane-oligosaccharide glycerophosphotransferase (R0452)
   Diglucosyl-dihexadecanoylglycerol + Phosphatidylglycerol → 1,2-Dihexadecanoyl-sn-glycerol + (Gro-P)-Glycolipid  (no Compartment)

264. 1-acylglycerol-3-phosphate O-acyltransferase (R0408)
   1-Hexadecanoyl-sn-glycerol_3-phosphate + Hexadecanoyl-CoA → CoA + Phosphatidate  (no Compartment)

265. glycerol-3-phosphate O-acyltransferase (R0459)
   Hexadecanoyl-CoA + sn-Glycerol_3-phosphate → 1-Hexadecanoyl-sn-glycerol_3-phosphate + CoA  (no Compartment)

266. phospholipase C (R0453)
   H2O + Phosphatidylglycerol → 1,2-Dihexadecanoyl-sn-glycerol + sn-Glycerol_3-phosphate  (no Compartment)

267. teichoicacidbiosynthesisproteinD (R0438)
   CTP + sn-Glycerol_3-phosphate → CDPglycerol + Pyrophosphate  (no Compartment)

268. R0394
   3 CDPglycerol + N-Acetyl-D-mannosamine-N-acetyl-D-glucosamine-c55p → 3 CMP + (Gro-P)3_N-Acetyl-D-mannosamine-N-acetyl-D-glucosamine-c55p  (no Compartment)

269. glycero phosphoryldiester phosphodiesterase (R0456)
   H2O + sn-Glycero-3-phosphocholine ⇌ Choline + sn-Glycerol_3-phosphate  (no Compartment)

270. cholinedehydrogenase (R0069)
   Choline + FAD → Betaine_aldehyde + FADH2  (no Compartment)

271. cholinedehydrogenase (R0065)
   Betaine_aldehyde + FAD + H2O → Betaine + FADH2  (no Compartment)

272. glycinebetainealdehydedehydrogenasegbsA (R0066)
   Betaine_aldehyde + H2O + NAD ⇌ Betaine + H + NADH  (no Compartment)

273. aerobicglycerol-3-phosphatedehydrogenase (R0458)
   FAD + sn-Glycerol_3-phosphate → FADH2 + Glycerone_phosphate  (no Compartment)

274. putative LPG synthase (R0454)
   L-Lysine + Phosphatidylglycerol ⇌ H2O + Lysylphosphatidylglycerol  (no Compartment)

275. pantothenatemetabolismflavoprotein homolog (R0625)
   CTP + D-4'-Phosphopantothenate + L-Cysteine → CDP + Orthophosphate + (R)-4'-Phosphopantothenoyl-L-cysteine  (no Compartment)

276. cytidylatekinase (R0689)
   ATP + CMP ⇌ ADP + CDP  (no Compartment)

277. ribonuceloside diphosphate reductase (R0757)
   CDP + Thioredoxin → H2O + Oxidized_thioredoxin + dCDP  (no Compartment)

278. thioredoxine reductase (R0755)
   H + NADPH + Oxidized_thioredoxin → NADP + Thioredoxin  (no Compartment)

279. cysteinesynthase (R0199)
   H + O-Acetyl-L-serine + Thioredoxin + Thiosulfate → Acetate + L-Cysteine + Oxidized_thioredoxin + Sulfite  (no Compartment)

280. cystathioninegamma-synthase (R0203)
   L-Cysteine + O-Succinyl-L-homoserine ⇌ L-Cystathionine + Succinate  (no Compartment)

281. putative cystathioninebeta-lyase (R0095)
   H2O + L-Cystathionine → L-Homocysteine + NH3 + Pyruvate  (no Compartment)

282. 5-methyltetrahydropteroyltriglutamate-homocysteinemethyltransferase (R0049)
   5-Methyltetrahydropteroyltri-L-glutamate + L-Homocysteine → L-Methionine + Tetrahydropteroyltri-L-glutamate  (no Compartment)

283. S-adenosylmethioninesynthetase (R0062)
   ATP + H2O + L-Methionine → Orthophosphate + Pyrophosphate + S-Adenosyl-L-methionine  (no Compartment)

284. RNAmethyltransferase homolog (R0031)
   3-(2-Aminoethyl)-1H-indol-5-ol + S-Adenosyl-L-methionine → 5-Methoxytryptamine + S-Adenosyl-L-homocysteine  (no Compartment)

285. tRNA (guanine-N1)-methyltransferase, tRNA (5-methylaminomethyl-2-thiouridylate)-methyltransferase (R0153)
   S-Adenosyl-L-methionine ⇌ S-Adenosyl-L-homocysteine  (no Compartment)

286. RNAmethyltransferase homolog (R0134)
   N-Methyltyramine + S-Adenosyl-L-methionine → Hordenine + S-Adenosyl-L-homocysteine  (no Compartment)

287. homocysteine S-methyltransferase (R0152)
   L-Homocysteine + S-Adenosyl-L-methionine → L-Methionine + S-Adenosyl-L-homocysteine  (no Compartment)

288. uroporphyrin-IIIC-methyltransferase (R0568)
   2 S-Adenosyl-L-methionine + Uroporphyrinogen_III → Precorrin_2 + 2 S-Adenosyl-L-homocysteine  (no Compartment)

289. precorrin-2oxidas (R0641)
   NAD + Precorrin_2 → H + NADH + Sirohydrochlorin  (no Compartment)

290. ferrochelatase (R0633)
   Iron + Sirohydrochlorin ⇌ 2 H + Siroheme  (no Compartment)

291. RNAmethyltransferase homolog (R0577)
   2-Hexaprenyl-3-methyl-5-hydroxy-6-methoxy-1,4-benzoquinone + S-Adenosyl-L-methionine → S-Adenosyl-L-homocysteine + Ubiquinone  (no Compartment)

292. RNAmethyltransferase homolog (R0578)
   2-Hexaprenyl-6-hydroxyphenol + S-Adenosyl-L-methionine → 2-Hexaprenyl-6-methoxyphenol + S-Adenosyl-L-homocysteine  (no Compartment)

293. RNAmethyltransferase homolog (R0579)
   2-Hexaprenyl-6-methoxy-1,4-benzoquinone + S-Adenosyl-L-methionine → 2-Hexaprenyl-3-methyl-6-methoxy-1,4-benzoquinone + S-Adenosyl-L-homocysteine  (no Compartment)

294. RNAmethyltransferase homolog (R0581)
   2-Octaprenyl-6-hydroxyphenol + S-Adenosyl-L-methionine → 2-Octaprenyl-6-methoxyphenol + S-Adenosyl-L-homocysteine  (no Compartment)

295. menaquinonebiosynthesismethyltransferase (R0582)
   2-Octaprenyl-6-methoxy-1,4-benzoquinone + S-Adenosyl-L-methionine → 2-Octaprenyl-3-methyl-6-methoxy-1,4-benzoquinone + S-Adenosyl-L-homocysteine  (no Compartment)

296. hypothetical protein,simialr to protoporphyrinogen oxidase(hemK) (R0623)
   Cobalt-precorrin_5 + H2O + S-Adenosyl-L-methionine → Acetaldehyde + Cobalt-precorrin_6 + S-Adenosyl-L-homocysteine  (no Compartment)

297. adenosylmethionine-8-amino-7-oxononanoateaminotransferase (R0643)
   8-Amino-7-oxononanoate + S-Adenosyl-L-methionine → 7,8-Diaminononanoate + S-Adenosyl-4-methylthio-2-oxobutanoate  (no Compartment)

298. dethiobiotinsynthetase (R0602)
   7,8-Diaminononanoate + ATP + CO2 → ADP + Dethiobiotin + Orthophosphate  (no Compartment)

299. biotinsynthase (R0626)
   Dethiobiotin + Sulfur → Biotin  (no Compartment)

300. putative bifunctionalbiotinligase/biotinoperonrepressor (R0603)
   ATP + Biotin → Biotinyl-5'-AMP + Pyrophosphate  (no Compartment)

301. putative bifunctionalbiotinligase/biotinoperonrepressor (R0619)
   Apo-[carboxylase] + Biotinyl-5'-AMP → AMP + Holo-[carboxylase]  (no Compartment)

302. putative anaerobic ribonucleotide reductase activator protein (R0772)
   Dihydroflavodoxin + S-Adenosyl-L-methionine ⇌ 5'-Deoxyadenosine + Flavodoxin + Methionine  (no Compartment)

303. cystathioninegamma-synthase (R0205)
   O-Succinyl-L-homoserine + Sulfide ⇌ L-Homocysteine + Succinate  (no Compartment)

304. cystathioninegamma-synthase (R0202)
   H2O + O-Succinyl-L-homoserine ⇌ 2-Oxobutanoate + NH3 + Succinate  (no Compartment)

305. succinyl-CoA synthetase (R0287)
   ATP + CoA + Succinate ⇌ ADP + Orthophosphate + Succinyl-CoA  (no Compartment)

306. putative 2-oxoacid ferredoxin oxidoreductase (R0335)
   2-Oxoglutarate + CoA + Oxidized_ferredoxin ⇌ CO2 + Reduced_ferredoxin + Succinyl-CoA  (no Compartment)

307. succinate dehydrogenase (R0344)
   FAD + Succinate → FADH2 + Fumarate  (no Compartment)

308. D-specificD-2-hydroxyaciddehydrogenase (R0240)
   NAD + (R)-Lactate ⇌ H + NADH + Pyruvate  (no Compartment)

309. pyruvate carboxylase (R0286)
   ATP + CO2 + H2O + Pyruvate ⇌ ADP + Orthophosphate + Oxaloacetate  (no Compartment)

310. phosphoenolpyruvate carboxykinase (R0283)
   ATP + Oxaloacetate → ADP + CO2 + Phosphoenolpyruvate  (no Compartment)

311. 3-phosphoshikimate1-carboxyvinyltransferase (R0141)
   Phosphoenolpyruvate + Shikimate_3-phosphate ⇌ 5-O-(1-Carboxyvinyl)-3-phosphoshikimate + Orthophosphate  (no Compartment)

312. chorismatesynthase (R0051)
   5-O-(1-Carboxyvinyl)-3-phosphoshikimate → Chorismate + Orthophosphate  (no Compartment)

313. anthranilatesynthase (R0070)
   Chorismate + L-Glutamine → Anthranilate + L-Glutamate + Pyruvate  (no Compartment)

314. 1-pyrroline-5-carboxylatedehydrogenase (R0100)
   H2O + L-Glutamate_5-semialdehyde + NAD ⇌ H + L-Glutamate + NADH  (no Compartment)

315. ornithineaminotransferase (R0110)
   2-Oxoglutarate + L-Ornithine ⇌ L-Glutamate + L-Glutamate_5-semialdehyde  (no Compartment)

316. ornithineaminotransferase (R0128)
   2-Oxoglutarate + N2-Succinyl-L-ornithine ⇌ L-Glutamate + N2-Succinyl-L-glutamate_5-semialdehyde  (no Compartment)

317. acetylornithineaminotransferase (R0131)
   2-Oxoglutarate + N-Acetylornithine ⇌ L-Glutamate + N-Acetyl-L-glutamate_5-semialdehyde  (no Compartment)

318. glutamyl-tRNAsynthetase and glutamyl-tRNAreductase (R0162)
   ATP + H + L-Glutamate + NADH → AMP + H2O + NAD + Pyrophosphate + (S)-4-Amino-5-oxopentanoate  (no Compartment)

319. glutamate-1-semialdehyde 2,1-aminomutase (R0560)
   (S)-4-Amino-5-oxopentanoate → 5-Aminolevulinate  (no Compartment)

320. delta-aminolevulinicaciddehydratase (R0565)
   2 5-Aminolevulinate → 2 H2O + Porphobilinogen  (no Compartment)

321. porphobilinogendeaminase (R0586)
   H2O + 4 Porphobilinogen → Hydroxymethylbilane + 4 NH3  (no Compartment)

322. spontaneous (R0631)
   Hydroxymethylbilane → H2O + Uroporphyrinogen I  (no Compartment)

323. uroporphyrinogendecarboxylase (R0647)
   Uroporphyrinogen I → 4 CO2 + Coproporphyrinogen I  (no Compartment)

324. uroporphyrinogenIIIsynthase (R0632)
   Hydroxymethylbilane → H2O + Uroporphyrinogen_III  (no Compartment)

325. uroporphyrinogendecarboxylase (R0648)
   Uroporphyrinogen_III → 4 CO2 + Coproporphyrinogen_III  (no Compartment)

326. oxygen-independentcoproporphyrinogenoxidaseIII (R0624)
   Coproporphyrinogen_III + Oxygen → 2 CO2 + 2 H2O + Protoporphyrinogen_IX  (no Compartment)

327. protoporphyrinogenoxidase (R0567)
   3 Oxygen + 2 Protoporphyrinogen_IX → 6 H2O + 2 Protoporphyrin  (no Compartment)

328. ferrochelatase (R0642)
   Iron + Protoporphyrin → 2 H + Heme  (no Compartment)

329. HisC homolog (R0163)
   3-Phosphonopyruvate + L-Glutamate ⇌ 2-Amino-3-phosphonopropanoate + 2-Oxoglutarate  (no Compartment)

330. putative histidinol-phosphateaminotransferase (R0165)
   2-Oxoglutarate + L-Histidinol_phosphate ⇌ 3-(Imidazol-4-yl)-2-oxopropyl_phosphate + L-Glutamate  (no Compartment)

331. putativehistidinol-phosphateaminotransferase (R0166)
   2-Oxoglutarate + L-Phenylalanine ⇌ L-Glutamate + Phenylpyruvate  (no Compartment)

332. putative histidinol-phosphatetransaminase (R0167)
   2-Oxoglutarate + L-Tyrosine ⇌ 3-(4-Hydroxyphenyl)pyruvate + L-Glutamate  (no Compartment)

333. prephenatedehydrogenase (R0145)
   NAD + Prephenate ⇌ 3-(4-Hydroxyphenyl)pyruvate + CO2 + H + NADH  (no Compartment)

334. folylpolyglutamatesynthase (R0608)
   ATP + Dihydropteroate + L-Glutamate → ADP + Dihydrofolate + Orthophosphate  (no Compartment)

335. thymidylatesynthase (R0629)
   5,10-Methylenetetrahydrofolate + dUMP ⇌ Dihydrofolate + dTMP  (no Compartment)

336. dihydrofolatereductase (R0645)
   NADP + Tetrahydrofolate ⇌ Dihydrofolate + H + NADPH  (no Compartment)

337. dTMPkinase (R0702)
   ATP + dTMP ⇌ ADP + dTDP  (no Compartment)

338. nucleosidediphosphatekinase (R0701)
   ATP + dTDP ⇌ ADP + dTTP  (no Compartment)

339. R0224
   4.39 ATP + 0.676 dATP + 0.33 dCTP + 0.33 dGTP + 0.676 dTTP → 1gDNA + 4.39 ADP + 4.39 Orthophosphate  (no Compartment)

340. uridinekinase (R0735)
   Cytidine + dTTP → CMP + dTDP  (no Compartment)

341. uridinekinase (R0736)
   Uridine + dTTP → UMP + dTDP  (no Compartment)

342. pyrimidine operon repressor chain A / uracilphosphoribosyltransferase (R0759)
   Pyrophosphate + UMP ⇌ 5-Phospho-D-ribose_1-diphosphate + Uracil  (no Compartment)

343. phosphoribosylpyrophosphateamidotransferasePurF (R0101)
   5-Phospho-D-ribose_1-diphosphate + H2O + L-Glutamine → 5-Phosphoribosylamine + L-Glutamate + Pyrophosphate  (no Compartment)

344. phosphoribosylamine--glycineligasePurD (R0685)
   5-Phosphoribosylamine + ATP + Glycine → 5'-Phosphoribosylglycinamide + ADP + Orthophosphate  (no Compartment)

345. phosphoribosylglycinamideformyltransferase (R0564)
   10-Formyltetrahydrofolate + 5'-Phosphoribosylglycinamide ⇌ 5'-Phosphoribosyl-N-formylglycinamide + Tetrahydrofolate  (no Compartment)

346. phosphoribosylformylglycinamidine synthase I PurQ/ PurL (R0686)
   5'-Phosphoribosyl-N-formylglycinamide + ATP + H2O + L-Glutamine → 2-(Formamido)-N1-(5'-phosphoribosyl)acetamidine + ADP + L-Glutamate + Orthophosphate  (no Compartment)

347. phosphoribosylformylglycinamidinecyclo-ligasePurM (R0684)
   2-(Formamido)-N1-(5'-phosphoribosyl)acetamidine + ATP → ADP + Aminoimidazole_ribotide + Orthophosphate  (no Compartment)

348. putative phosphoribosylaminoimidazole carboxylase (R0681)
   Aminoimidazole_ribotide + CO2 ⇌ 1-(5-Phospho-D-ribosyl)-5-amino-4-imidazolecarboxylate  (no Compartment)

349. phosphoribosyl aminoimidazole-succinocarboxamide synthase (R0683)
   1-(5-Phospho-D-ribosyl)-5-amino-4-imidazolecarboxylate + ATP + L-Aspartate ⇌ 1-(5'-Phosphoribosyl)-5-amino-4-(N-succinocarboxamide)-imidazole + ADP + Orthophosphate  (no Compartment)

350. folylpolyglutamatesynthase (R0618)
   ATP + L-Glutamate + Tetrahydrofolate ⇌ ADP + Orthophosphate + Tetrahydrofolyl-[Glu](2)  (no Compartment)

351. glutamyl-tRNAsynthetase and glutamyl-tRNAreductase (R0634)
   ATP + H + L-Glutamate + NADPH → AMP + H2O + NADP + Pyrophosphate + (S)-4-Amino-5-oxopentanoate  (no Compartment)

352. branched-chainaminoacidaminotransferase (R0635)
   2-Oxoglutarate + L-Valine ⇌ 3-Methyl-2-oxobutanoate + L-Glutamate  (no Compartment)

353. 3-methyl-2-oxobutanoatehydroxymethyltransferase (R0590)
   3-Methyl-2-oxobutanoate + 5,10-Methylenetetrahydrofolate + H2O → 2-Dehydropantoate + Tetrahydrofolate  (no Compartment)

354. hypothetical protein,similarto2-dehydropantoate2-reductase (R0559)
   NADP + (R)-Pantoate ⇌ 2-Dehydropantoate + H + NADPH  (no Compartment)

355. formyl tetrahydrofolate synthetase (R0348)
   ATP + Formate + Tetrahydrofolate → 10-Formyltetrahydrofolate + ADP + Orthophosphate  (no Compartment)

356. methenyl tetrahydrofolate cyclohydrolase (R0246)
   10-Formyltetrahydrofolate + H → 5,10-Methenyltetrahydrofolate + H2O  (no Compartment)

357. aminomethyltransferase (R0589)
   5,10-Methenyltetrahydrofolate + H2O → 5-Formyltetrahydrofolate  (no Compartment)

358. methylenetetrahydrofolatedehydrogenase(NADP+) (R0591)
   5,10-Methylenetetrahydrofolate + NADP ⇌ 5,10-Methenyltetrahydrofolate + H + NADPH  (no Compartment)

359. phosphoribosylglycinamideformyltransferase (R0594)
   5,10-Methenyltetrahydrofolate + 5'-Phosphoribosylglycinamide + H2O → 5'-Phosphoribosyl-N-formylglycinamide + Tetrahydrofolate  (no Compartment)

360. aminomethyltransferase (R0646)
   S-Aminomethyldihydrolipoylprotein + Tetrahydrofolate ⇌ 5,10-Methylenetetrahydrofolate + Dihydrolipoylprotein + NH3  (no Compartment)

361. aminomethyltransferase (R0364)
   5,10-Methylenetetrahydrofolate + CO2 + H + NADH + NH3 → Glycine + NAD + Tetrahydrofolate  (no Compartment)

362. branched-chainalpha-ketoaciddehydrogenaseE2 (R0043)
   4-Hydroxyphenylacetyl-CoA + Glycine → 4-Hydroxyphenylacetylglycine + CoA  (no Compartment)

363. glycinedehydrogenase(decarboxylating) (R0079)
   Glycine + Lipoylprotein → CO2 + S-Aminomethyldihydrolipoylprotein  (no Compartment)

364. branched-chainalpha-ketoaciddehydrogenaseE2 (R0139)
   Glycine + Phenylacetyl-CoA → CoA + Phenylacetylglycine  (no Compartment)

365. dihydrolipoamide dehydrogenase component of pyruvate dehydrogenaseE3 (R0075)
   Dihydrolipoylprotein + NAD → H + Lipoylprotein + NADH  (no Compartment)

366. hypothetica4 -aminobutyrateaminotransferase (R0670)
   2-Oxoglutarate + beta-Alanine ⇌ 3-Oxopropanoate + L-Glutamate  (no Compartment)

367. ATPphosphoribosyltransferase (R0144)
   Phosphoribosyl-ATP + Pyrophosphate ⇌ 5-Phospho-D-ribose_1-diphosphate + ATP  (no Compartment)

368. nicotinatephosphoribosyltransferase homolog (R0638)
   5-Phospho-D-ribose_1-diphosphate + Nicotinate → Nicotinate_D-ribonucleotide + Pyrophosphate  (no Compartment)

369. putative nicotinate-nucleotideadenylyltransferase (R0613)
   ATP + Nicotinate_D-ribonucleotide ⇌ Deamino-NAD + Pyrophosphate  (no Compartment)

370. NADsynthetase,prefers NH3 over glutamine (R0605)
   ATP + Deamino-NAD + H2O + L-Glutamine → AMP + L-Glutamate + NAD + Pyrophosphate  (no Compartment)

371. NADsynthetase,prefers NH3 over glutamine (R0606)
   ATP + Deamino-NAD + NH3 ⇌ AMP + NAD + Pyrophosphate  (no Compartment)

372. adeninephosphoribosyltransferase (R0678)
   1-(5'-Phosphoribosyl)-5-amino-4-imidazolecarboxamide + Pyrophosphate ⇌ 5-Amino-4-imidazolecarboxyamide + 5-Phospho-D-ribose_1-diphosphate  (no Compartment)

373. adeninephosphoribosyltransferase (R0682)
   AMP + Pyrophosphate ⇌ 5-Phospho-D-ribose_1-diphosphate + Adenine  (no Compartment)

374. adeninephosphoribosyltransferase (R0741)
   GMP + Pyrophosphate ⇌ 5-Phospho-D-ribose_1-diphosphate + Guanine  (no Compartment)

375. hypoxanthine-guaninephosphoribosyltransferase homologue (R0748)
   IMP + Pyrophosphate ⇌ 5-Phospho-D-ribose_1-diphosphate + Hypoxanthine  (no Compartment)

376. hypoxanthine-guaninephosphoribosyltransferase homologue (R0764)
   Pyrophosphate + Xanthosine_5'-phosphate ⇌ 5-Phospho-D-ribose_1-diphosphate + Xanthine  (no Compartment)

377. purinenucleosidephosphorylase (R0662)
   Orthophosphate + Xanthosine ⇌ D-Ribose_1-phosphate + Xanthine  (no Compartment)

378. purinenucleosidephosphorylase (R0636)
   D-Ribose_1-phosphate + Nicotinamide → N-Ribosylnicotinamide + Orthophosphate  (no Compartment)

379. purinenucleosidephosphorylase (R0640)
   Nicotinate_D-ribonucleoside + Orthophosphate ⇌ D-Ribose_1-phosphate + Nicotinate  (no Compartment)

380. purinenucleosidephosphorylase (R0661)
   Inosine + Orthophosphate ⇌ D-Ribose_1-phosphate + Hypoxanthine  (no Compartment)

381. pyrimidine nucleoside phosphorylase (R0721)
   Cytosine + D-Ribose_1-phosphate → Cytidine + Orthophosphate  (no Compartment)

382. uridinekinase (R0690)
   ATP + Cytidine ⇌ ADP + CMP  (no Compartment)

383. cytidinedeaminase (R0720)
   Cytidine + H2O → NH3 + Uridine  (no Compartment)

384. uridinekinase (R0763)
   UTP + Uridine ⇌ UDP + UMP  (no Compartment)

385. uridinekinase (R0724)
   Cytidine + dATP ⇌ CMP + dADP  (no Compartment)

386. nucleosidediphosphatekinase (R0691)
   ATP + dADP ⇌ ADP + dATP  (no Compartment)

387. adenylatekinase (R0692)
   ATP + dAMP ⇌ ADP + dADP  (no Compartment)

388. pyruvatekinase (R0722)
   Phosphoenolpyruvate + dADP → Pyruvate + dATP  (no Compartment)

389. putative pyruvateoxidase (R0338)
   Orthophosphate + Oxygen + Pyruvate → Acetyl_phosphate + CO2 + H2O2  (no Compartment)

390. alaninedehydrogenase (R0379)
   H + NADH + NH3 + Pyruvate → H2O + L-Alanine + NAD  (no Compartment)

391. hypothetical protein,similarto8-amino-7-oxononanoatesynthase (R0595)
   6-Carboxyhexanoyl-CoA + L-Alanine → 8-Amino-7-oxononanoate + CO2 + CoA  (no Compartment)

392. aminotransferaseNifS homologue (R0672)
   L-Selenocysteine + Reduced_acceptor ⇌ an oxidized electron carrier + L-Alanine + Selenide  (no Compartment)

393. trimethylaminedehydrogenase (R0381)
   an oxidized electron carrier + H2O + Trimethylamine → Dimethylamine + Formaldehyde + Reduced_acceptor  (no Compartment)

394. cysteinesynthase (R0198)
   O-Acetyl-L-serine + Selenide → Acetate + L-Selenocysteine  (no Compartment)

395. cystathioninegamma-synthase (R0201)
   L-Selenocysteine + O-Phospho-L-homoserine → L-Selenocystathionine + Orthophosphate  (no Compartment)

396. cystathioninegamma-synthase (R0204)
   L-Selenocysteine + O-Succinyl-L-homoserine → L-Selenocystathionine + Succinate  (no Compartment)

397. uridinekinase (R0728)
   Cytidine + dCTP ⇌ CMP + dCDP  (no Compartment)

398. nucleosidediphosphatekinase (R0693)
   ATP + dCDP ⇌ ADP + dCTP  (no Compartment)

399. uridinekinase (R0733)
   Cytidine + dGTP ⇌ CMP + dGDP  (no Compartment)

400. nucleosidediphosphatekinase (R0698)
   ATP + dGDP ⇌ ADP + dGTP  (no Compartment)

401. guanylatekinase (R0699)
   ATP + dGMP ⇌ ADP + dGDP  (no Compartment)

402. pyruvatekinase (R0731)
   Phosphoenolpyruvate + dGDP → Pyruvate + dGTP  (no Compartment)

403. uridinekinase (R0737)
   Cytidine + dUTP ⇌ CMP + dUDP  (no Compartment)

404. nucleosidediphosphatekinase (R0703)
   ATP + dUDP ⇌ ADP + dUTP  (no Compartment)

405. dTMPkinase (R0704)
   ATP + dUMP ⇌ ADP + dUDP  (no Compartment)

406. uridinekinase (R0742)
   Cytidine + GTP ⇌ CMP + GDP  (no Compartment)

407. uridinekinase (R0749)
   Cytidine + ITP ⇌ CMP + IDP  (no Compartment)

408. nucleosidediphosphatekinase (R0708)
   ATP + IDP ⇌ ADP + ITP  (no Compartment)

409. uridinekinase (R0761)
   Cytidine + UTP ⇌ CMP + UDP  (no Compartment)

410. pseudouridine synthase (R0760)
   D-Ribose_5-phosphate + Uracil ⇌ H2O + Pseudouridine_5'-phosphate  (no Compartment)

411. prephenate dehydratase (R0146)
   Prephenate ⇌ CO2 + H2O + Phenylpyruvate  (no Compartment)

412. 2-oxoglutarate dehydrogenase E1 (R0253)
   2-Oxoglutarate + Thiamin_diphosphate → 3-Carboxy-1-hydroxypropyl-ThPP + CO2  (no Compartment)

413. 2-oxoglutarate dehydrogenase E1 (R0257)
   3-Carboxy-1-hydroxypropyl-ThPP + Lipoamide → S-Succinyldihydrolipoamide + Thiamin_diphosphate  (no Compartment)

414. 2-oxoglutaratedecarboxylase (R0583)
   2-Oxoglutarate + Thiamin_diphosphate → CO2 + Succinate semialdehyde-thiamin diphosphate anion  (no Compartment)

415. 2-succinyl-6-hydroxy-2,4-cyclohexadiene-1-carboxylatesynthase (R0644)
   Isochorismate + Succinate semialdehyde-thiamin diphosphate anion → 2-Succinyl-6-hydroxy-2,4-cyclohexadiene-1-carboxylate + Pyruvate + Thiamin_diphosphate  (no Compartment)

416. o-succinylbenzoicacid(OSB)synthetase (R0584)
   2-Succinylbenzoate + H2O ⇌ 2-Succinyl-6-hydroxy-2,4-cyclohexadiene-1-carboxylate  (no Compartment)

417. glutamatesynthase (R0371)
   2-Oxoglutarate + H + L-Glutamine + NADPH → 2 L-Glutamate + NADP  (no Compartment)

418. 1-pyrroline-5-carboxylatedehydrogenase (R0127)
   H2O + N2-Succinyl-L-glutamate_5-semialdehyde + NAD ⇌ H + N2-Succinyl-L-glutamate + NADH  (no Compartment)

419. anthranilatesynthase (R0071)
   Chorismate + NH3 → Anthranilate + H2O + Pyruvate  (no Compartment)

420. chorismatemutase (R0072)
   Chorismate ⇌ Prephenate  (no Compartment)

421. putative para-aminobenzoatesynthasecomponentI (R0620)
   Chorismate + L-Glutamine → 4-amino-4-deoxychorismate + L-Glutamate  (no Compartment)

422. 4-amino-4-deoxychorismatelyase (R0588)
   4-amino-4-deoxychorismate → 4-Aminobenzoate + Pyruvate  (no Compartment)

423. dihydropteroatesynthasechainAsynthetase (R0574)
   2-Amino-4-hydroxy-6-hydroxymethyl-7,8-dihydropteridine + 4-Aminobenzoate ⇌ Dihydropteroate + H2O  (no Compartment)

424. dihydropteroatesynthasechainAsynthetase (R0575)
   2-Amino-7,8-dihydro-4-hydroxy-6-(diphosphooxymethyl)pteridine + 4-Aminobenzoate → Dihydropteroate + Pyrophosphate  (no Compartment)

425. putative menaquinone-specificisochorismatesynthase (R0621)
   Chorismate ⇌ Isochorismate  (no Compartment)

426. enolase (R0255)
   2-Phospho-D-glycerate ⇌ H2O + Phosphoenolpyruvate  (no Compartment)

427. pyruvate kinase (R0268)
   ADP + Phosphoenolpyruvate → ATP + Pyruvate  (no Compartment)

428. galactitol-specific PTS (R0494)
   Galactitol + Phosphoenolpyruvate → Galactitol_1-phosphate + Pyruvate  (no Compartment)

429. pyruvatekinase (R0739)
   GDP + Phosphoenolpyruvate → GTP + Pyruvate  (no Compartment)

430. pantothenatemetabolismflavoprotein homolog (R0604)
   ATP + D-4'-Phosphopantothenate + L-Cysteine ⇌ ADP + Orthophosphate + (R)-4'-Phosphopantothenoyl-L-cysteine  (no Compartment)

431. pantothenatemetabolismflavoprotein homolog (R0558)
   (R)-4'-Phosphopantothenoyl-L-cysteine → CO2 + Pantetheine_4'-phosphate  (no Compartment)

432. sulfitereductase(NADPH)flavoprotein (R0380)
   3 NADPH + Sulfite → 3 H2O + Hydrogen_sulfide + 3 NADP  (no Compartment)

433. anaerobic ribonucleoside-triphosphatereductase (R0709)
   ATP + Thioredoxin → H2O + Oxidized_thioredoxin + dATP  (no Compartment)

434. anaerobicribonucleoside-triphosphatereductase (R0719)
   CTP + Thioredoxin → H2O + Oxidized_thioredoxin + dCTP  (no Compartment)

435. ribonucelosidediphosphatereductase (R0740)
   GDP + Thioredoxin → H2O + Oxidized_thioredoxin + dGDP  (no Compartment)

436. anaerobic ribonucleoside-triphosphatereductase (R0743)
   GTP + Thioredoxin → H2O + Oxidized_thioredoxin + dGTP  (no Compartment)

437. ribonucelosidediphosphatereductase (R0756)
   ADP + Thioredoxin → H2O + Oxidized_thioredoxin + dADP  (no Compartment)

438. ribonuceloside diphosphate reductase (R0758)
   Thioredoxin + UDP → H2O + Oxidized_thioredoxin + dUDP  (no Compartment)

439. anaerobicribonucleoside-triphosphatereductase (R0762)
   Thioredoxin + UTP → H2O + Oxidized_thioredoxin + dUTP  (no Compartment)

440. 6-phosphofructokinase (R0318)
   ATP + D-Tagatose_6-phosphate ⇌ ADP + D-Tagatose_1,6-bisphosphate  (no Compartment)

441. 6-phosphofructokinase (R0354)
   D-Tagatose_6-phosphate + UTP ⇌ D-Tagatose_1,6-bisphosphate + UDP  (no Compartment)

442. CTPsynthase (R0714)
   ATP + H2O + L-Glutamine + UTP → ADP + CTP + L-Glutamate + Orthophosphate  (no Compartment)

443. GMPsynthase (R0716)
   ATP + H2O + L-Glutamine + Xanthosine_5'-phosphate → AMP + GMP + L-Glutamate + Pyrophosphate  (no Compartment)

444. guanylatekinase (R0706)
   ATP + GMP ⇌ ADP + GDP  (no Compartment)

445. putative GMPreductase (R0747)
   IMP + NADP + NH3 ⇌ GMP + H + NADPH  (no Compartment)

446. R0361
   Menaquinone + (S)-Lactate → Menaquinol + Pyruvate  (no Compartment)

447. R0369
   FADH2 + Menaquinone → FAD + Menaquinol  (no Compartment)

448. heptaprenyl diphosphatesynthase componen II (R0420)
   Isopentenyl_diphosphate + all-trans-Hexaprenyl_diphosphate → Pyrophosphate + all-trans-Heptaprenyl_diphosphate  (no Compartment)

449. hypothetical protein, similar to component A of hexaprenyl diphosphate synthase (R0421)
   Isopentenyl_diphosphate + all-trans-Pentaprenyl_diphosphate → Pyrophosphate + all-trans-Hexaprenyl_diphosphate  (no Compartment)